Organism: Pseudomonas aeruginosa PAO1
Location: Cytoplasmic
General function: Involved in nucleotide binding
Specific function: Component of the leucine-specific transport system

Gene Ontology:
Function: adenyl nucleotide binding; adenyl ribonucleotide binding; ATP binding; ATPase activity; binding; catalytic activity; hydrolase activity; hydrolase activity, acting on acid anhydrides; hydrolase activity, acting on acid anhydrides, in phosphorus-containing anhydrides; nucleoside binding; nucleoside-triphosphatase activity; nucleotide binding; purine nucleoside binding; pyrophosphatase activity

Protein: High-affinity branched-chain amino acid transport ATP-binding protein livG (livG, PA1071)